hexanoyl-CoA (Homo sapiens): relations recorded in Recon X
The pairs below are inferred automatically from reactions and complexes. Any citations are for those, not for the pair itself.

hexanoyl-CoA is produced from 3-oxooctanoyl-CoA [PMID 1121274, 1679347, 3194209, 6378901, 8241273]; coenzyme A(4-) [PMID 1121274, 1679347, 3194209, 6378901, 8241273]; trans-hex-2-enoyl-CoA [PMID 12654921].
hexanoyl-CoA is used to produce trans-hex-2-enoyl-CoA [PMID 1774065, 3597357, 6240978, 7876265, 12654921, 17603022]; ubiquinol-10 [PMID 1774065, 3597357, 6240978, 7876265, 17603022].
hexanoyl-CoA reacts with coenzyme Q10 [PMID 1774065, 3597357, 6240978, 7876265, 17603022].